Kinetic measurements of one enzymatic reaction
Bacillus subtilis: enzyme, tcyJ (O34406), tcyK (O34852), tcyL (O34315), tcyM (O34931), tcyN (O34900). Source: Three different systems participate in L-cystine uptake in Bacillus subtilis (PMID 15262924).
  forward direction; 37 °C; Km(L-Cystine) 2.5e-06 M, concentration(L-Cystine) 0 to 2e-05 M
Bacillus subtilis: enzyme, tcyP (P54596). Source: Three different systems participate in L-cystine uptake in Bacillus subtilis (PMID 15262924).
  forward direction; 20 °C; concentration(L-Cystine) 0 to 2e-05 M, Km(L-Cystine) 6e-07 M
Also curated for: Bacillus subtilis EC - (PMID 15262924).

Reaction: L-Cystine <-> L-Cystine (SABIO-RK)
MetaNetX Reaction: MNXR97004
MetaCyc Reaction: TRANS-RXN0-507